cholyl-lysylfluorescein
Homo sapiens, Comparative Toxicogenomics Database, MeSH C072313

Cholyl-lysylfluorescein binds to protein modified form:
- NR1H4 (PMID 36709907)

Interactions in context:
- bisphenol A affects the reaction [cholyl-lysylfluorescein binds to NR1H4 protein modified form] (PMID 36709907)
- bisphenol AF affects the reaction [cholyl-lysylfluorescein binds to NR1H4 protein modified form] (PMID 36709907)
- bisphenol B affects the reaction [cholyl-lysylfluorescein binds to NR1H4 protein modified form] (PMID 36709907)
- Chenodeoxycholic Acid inhibits the reaction [cholyl-lysylfluorescein binds to NR1H4 protein modified form] (PMID 36709907)
- GW 4064 inhibits the reaction [cholyl-lysylfluorescein binds to NR1H4 protein modified form] (PMID 36709907)
- tetrabromobisphenol A affects the reaction [cholyl-lysylfluorescein binds to NR1H4 protein modified form] (PMID 36709907)
- tetrachlorodian affects the reaction [cholyl-lysylfluorescein binds to NR1H4 protein modified form] (PMID 36709907)
